Hippo信号通路。A：果蝇中的Hippo信号通路；B：哺乳动物中的Hippo信号通路[]。Hippo signaling pathway
Hippo信号通路在肺癌中的研究进展. , et al. Zhongguo Fei Ai Za Zhi. 2017 Sep 20;20(9):629-634. PMC5973372, F1

Hippo信号通路。A：果蝇中的Hippo信号通路；B：哺乳动物中的Hippo信号通路[]。Hippo signaling pathway. A: The Hippo signaling pathway in drosophila; B: The Hippo signaling pathway in mammalian[].

Possible Homo sapiens genes, matched automatically to the figure's text: ABL1, ABL2, AMOT, SAV1, CD44, CUL4A, MST1, GNAQ, FRMD6, HMGCR, LATS1, LATS2, FAT4, ITCH, NF2, PTPN14, RASSF5, RHO, SKI, SOX2, ZEB1
